Negative role of BTLA in T cell proliferation upon binding to TNFRSF14 (Human)
Organism: Homo sapiens
Type: Gene Ontology causal activity model

Activities in causal order:
1. receptor ligand activity, enabled by TNFRSF14 [direct assay: PMID 15568026]
   input: BTLA [PMID 15568026]
   occurs in: plasma membrane [PMID 18193050]
   part of: negative regulation of T cell proliferation [PMID 15568026]
   directly positively regulates (+) step 2 (BTLA signaling receptor activity) [direct assay: PMID 15568026]
2. signaling receptor activity, enabled by BTLA [direct assay: PMID 15568026]
   input: PTPN11 [PMID 15568026]
   occurs in: plasma membrane [GO_REF:0000033]
   part of: negative regulation of T cell proliferation [PMID 15568026]
   directly positively regulates (+) step 3 (PTPN11 phosphoprotein phosphatase activity) [direct assay: PMID 15568026]
3. phosphoprotein phosphatase activity, enabled by PTPN11 [direct assay: PMID 15133037]
   occurs in: cytoplasm [PMID 10940933]
   part of: negative regulation of T cell proliferation [PMID 15568026]

Gene products: BTLA, PTPN11, TNFRSF14